Pathway: UDP-N-acetyl-alpha-D-glucosamine biosynthesis
Organism: Burkholderia thailandensis (strain ATCC 700388 / DSM 13276 / CCUG 48851 / CIP 106301 / E264)

Class: Nucleotide-sugar biosynthesis

Sub-pathway: N-acetyl-alpha-D-glucosamine 1-phosphate from alpha-D-glucosamine 6-phosphate (route II)
Step 2 of 2: Bifunctional protein GlmU, gene glmU (BTH_I0289), UniProt Q2T1V2, EC 2.7.7.23, 2.3.1.157
  alpha-D-glucosamine 1-phosphate + acetyl-CoA = N-acetyl-alpha-D-glucosamine 1-phosphate + CoA + H(+) [RHEA:13725]
  N-acetyl-alpha-D-glucosamine 1-phosphate + UTP + H(+) = UDP-N-acetyl-alpha-D-glucosamine + diphosphate [RHEA:13509]
  Cofactors: Mg(2+)
  Location: Cytoplasm
  Function: Catalyzes the last two sequential reactions in the de novo biosynthetic pathway for UDP-N-acetylglucosamine (UDP-GlcNAc). The C-terminal domain catalyzes the transfer of acetyl group from acetyl coenzyme A to glucosamine-1-phosphate (GlcN-1-P) to produce N-acetylglucosamine-1-phosphate (GlcNAc-1-P), which is converted into UDP-GlcNAc by the transfer of uridine 5-monophosphate (from uridine 5-triphosphate), a reaction catalyzed by the N-terminal domain.
  Evidence for the pathway: by sequence model

Sub-pathway: UDP-N-acetyl-alpha-D-glucosamine from N-acetyl-alpha-D-glucosamine 1-phosphate
Step 1 of 1: Bifunctional protein GlmU, gene glmU (BTH_I0289), UniProt Q2T1V2, EC 2.7.7.23, 2.3.1.157
  alpha-D-glucosamine 1-phosphate + acetyl-CoA = N-acetyl-alpha-D-glucosamine 1-phosphate + CoA + H(+) [RHEA:13725]
  N-acetyl-alpha-D-glucosamine 1-phosphate + UTP + H(+) = UDP-N-acetyl-alpha-D-glucosamine + diphosphate [RHEA:13509]
  Cofactors: Mg(2+)
  Location: Cytoplasm
  Function: Catalyzes the last two sequential reactions in the de novo biosynthetic pathway for UDP-N-acetylglucosamine (UDP-GlcNAc). The C-terminal domain catalyzes the transfer of acetyl group from acetyl coenzyme A to glucosamine-1-phosphate (GlcN-1-P) to produce N-acetylglucosamine-1-phosphate (GlcNAc-1-P), which is converted into UDP-GlcNAc by the transfer of uridine 5-monophosphate (from uridine 5-triphosphate), a reaction catalyzed by the N-terminal domain.
  Evidence for the pathway: by sequence model
